alkene monooxygenase alpha subunit
KEGG ortholog K22353
Symbol: etnC
EC: 1.14.13.69

Reactions catalysed
Ethylene + Oxygen + NADH + H+ <=> Ethylene oxide + NAD+ + H2O (R05444)
Vinyl chloride + NADH + H+ + Oxygen <=> Chloroethylene oxide + NAD+ + H2O (R11901)

Pathways
Chloroalkane and chloroalkene degradation (map00625)
Metabolic pathways (map01100)
Microbial metabolism in diverse environments (map01120)

Functional classification
Enzymes > 1. Oxidoreductases > 1.14  Acting on paired donors, with incorporation or reduction of molecular oxygen > 1.14.13  With NADH or NADPH as one donor, and incorporation of one atom of oxygen into the other donor > 1.14.13.69  alkene monooxygenase

Cross-references
GO: 0018645

References
Coleman NV and Spain JC. Epoxyalkane: coenzyme M transferase in the ethene and vinyl chloride biodegradation pathways of mycobacterium strain JS60. J Bacteriol 185:5536-45 (2003) doi:10.1128/JB.185.18.5536-5545.2003
